MNXR148501: L-Glutamine:D-glutamyl-peptide 5-glutamyltransferase

Reaction: 5-L-Glutamyl-D-glutamyl-peptide (MNXM10324) + NH4(+) (MNXM729302) = L-glutamine (MNXM37) + D-Glutamyl-peptide (MNXM738967)
Not balanced or not checked.
EC numbers: 2.3.2.1 (D-glutamyltransferase)

The same reaction in each source database:
- ModelSEED rxn11585 (L-Glutamine:D-glutamyl-peptide 5-glutamyltransferase; R04011): L-Glutamine + D-Glutamyl-peptide = NH3 + 5-L-Glutamyl-D-glutamyl-peptide
